Type: protein
Organism: Homo sapiens

Targets:
1. [this protein] up-regulates the activity of MASP1 by binding. PMID 11907111
2. [this protein] up-regulates the activity of MASP2 by binding. PMID 17204478

Regulator: FCN3
Identifier: O75636
Protein name: Ficolin-3